CTP synthase 1 (gene CTPS1, UniProt P17812, HMDBP00676, locus 1p34.1); also called CTP synthetase 1, UTP--ammonia ligase 1

Organism: Homo sapiens
EC: 6.3.4.2, 3.5.1.-
General function: Involved in CTP synthase activity
Specific function: Catalyzes the ATP-dependent amination of UTP to CTP with either L-glutamine or ammonia as the source of nitrogen.
Domains: GATase (PF00117), CTP_synth_N (PF06418)

Reactions:
reaction R00571 (experimental data)
reaction R00573 (experimental data)

Pathways:
Beta Ureidopropionase Deficiency (SMP00172); CTP biosynthesis via de novo pathway; Dihydropyrimidinase Deficiency (SMP00178); Gemcitabine Action Pathway (SMP00446); Gemcitabine Metabolism Pathway (SMP00603); MNGIE (Mitochondrial Neurogastrointestinal Encephalopathy) (SMP00202); Pyrimidine metabolism (map00240); Pyrimidine metabolism (map00240); UMP Synthase Deficiency (Orotic Aciduria) (SMP00219)

Associated metabolites:
Uridine triphosphate; Cytidine triphosphate; Guanosine triphosphate; Ammonia; L-Glutamic acid; Adenosine triphosphate; L-Glutamine (PMID 16427816, 17137369, 17331943); ADP; Phosphate; Famotidine; Water

Gene Ontology:
Biological process: 'de novo' CTP biosynthetic process; response to drug; glutamine metabolic process; CTP biosynthetic process; nucleobase-containing small molecule interconversion
Cellular component: cytosol
Function: ctp synthase activity; ligase activity, forming carbon-nitrogen bonds; ligase activity; catalytic activity
Molecular function: CTP synthase activity; ATP binding
Process: cellular nitrogen compound metabolic process; metabolic process; nitrogen compound metabolic process; nucleobase, nucleoside, nucleotide and nucleic acid metabolic process; nucleobase, nucleoside and nucleotide metabolic process; nucleoside phosphate metabolic process; nucleotide metabolic process; pyrimidine nucleotide biosynthetic process; pyrimidine nucleotide metabolic process

References:
PMID 15489334, PMID 16710414, PMID 19608861, PMID 18669648, PMID 19690332, PMID 18691976, PMID 19369195, PMID 15302935, PMID 17081983, PMID 18088087, PMID 19413330, PMID 18220336, PMID 16083285, PMID 16097034, PMID 2113467, PMID 16179339